EPS8L3 (EPS8-like 3)
Signalling relations curated in SPIKE. Organism: Homo sapiens.

Interacts with: FASLG [PMID 19807924]